Regulon: PaaR regulon
Organism: Mycobacterium abscessus ATCC 19977
Source: RegPrecise 3
Regulator type: Transcription factor
Regulation mode: repressor
Size: 13 genes in 4 operons
Method: comparative genomics reconstruction; positions are relative to the first gene's start codon
Biological process: Phenylacetic acid degradation
Effector: Phenylacetyl-CoA
Regulator family: TetR
Regulator locus tag: MAB_0901c
Regulog: PaaR - Actinobacteria

Regulated operons:
- paaA-paaB-paaC-paaD-paaE-paaK. Site: AATAACCGAACATTCGGTCGGT at -37 (score 6.2). Genes: paaA (MAB_0906): Phenylacetate-CoA oxygenase, PaaA subunit; paaB (MAB_0907): Phenylacetate-CoA oxygenase, PaaB subunit; paaC (MAB_0908): Phenylacetate-CoA oxygenase, PaaC subunit; paaD (MAB_0909): Phenylacetate-CoA oxygenase, PaaD subunit; paaE (MAB_0910): Probable phenylacetic acid degradation NADH oxidoreductase paaE (EC 1.-.-.-); paaK (MAB_0911): Phenylacetate-coenzyme A ligase (EC 6.2.1.30).
- paaJ-paaF-paaH-paaG. Site: ACCGACCGAACGATCGGTTATT at -44 (score 6.2). Genes: paaJ (MAB_0902): Beta-ketoadipyl CoA thiolase (EC 2.3.1.-); paaF (MAB_0903): Enoyl-CoA hydratase (EC 4.2.1.17); paaH (MAB_0904): 3-hydroxybutyryl-CoA dehydrogenase (EC 1.1.1.157); paaG (MAB_0905): Enoyl-CoA hydratase (EC 4.2.1.17).
- paaZ-ethD. Site: ACCGAACGAATGGACGGTTGGT at -35 (score 5.4). Genes: paaZ (MAB_0900c): Aldehyde dehydrogenase (EC 1.2.1.3), PaaZ; ethD (MAB_0899c): Possible ethyl tert-butyl ether degradation protein EthD.
- paaR. Site: AATAACCGATCGTTCGGTCGGT at -92 (score 5.9). Genes: paaR (MAB_0901c): Transcriptional regulator of phenylacetic acid degradation, TetR family.
